Best3 (MGI:MGI:3580298)
GO-CAM causal activity model. Organism: Mus musculus.

Annotated activities:
- Best3 has chloride channel activity [PMID 16563389]
- Best3 acts causally upstream of or within inorganic anion transport [PMID 16563389]
- Best3 acts causally upstream of or within negative regulation of monoatomic ion transport [PMID 16563389]